MNXR126659: alkaline ceramidase (ceramide-1), endoplasmic reticulum

Reaction: tetracosanoyl-CoA + sphinganine = H(+) + N-tetracosanoylsphinganine + CoA
Mass and charge balanced.
Compounds:
- tetracosanoyl-CoA (MNXM1104012; chebi:65052), C45H78N7O17P3S, charge -4, SMILES CCCCCCCCCCCCCCCCCCCCCCCC(=O)SCCNC(=O)CCNC(=O)[C@H](O)C(C)(C)COP(=O)([O-])OP(=O)([O-])OC[C@H]1O[C@@H](N2C=NC3=C2N=CN=C3N)[C@H](O)[C@@H]1OP(=O)([O-])[O-]
- sphinganine (MNXM733692; chebi:57817), C18H40NO2, charge 1, SMILES CCCCCCCCCCCCCCC[C@@H](O)[C@@H]([NH3+])CO
- H(+) (MNXM1; mnx:PROTON), H, charge 1, SMILES [H+]
- N-tetracosanoylsphinganine (MNXM64020; chebi:52961), C42H85NO3, charge 0, SMILES CCCCCCCCCCCCCCCCCCCCCCCC(=O)N[C@@H](CO)[C@H](O)CCCCCCCCCCCCCCC
- CoA (MNXM727276; chebi:57287), C21H32N7O16P3S, charge -4, SMILES CC(C)(COP(=O)([O-])OP(=O)([O-])OC[C@H]1O[C@@H](N2C=NC3=C2N=CN=C3N)[C@H](O)[C@@H]1OP(=O)([O-])[O-])[C@@H](O)C(=O)NCCC(=O)NCCS
EC numbers: 2.3.1.297 (very-long-chain ceramide synthase)

The same reaction in each source database:
- MetaCyc RXN-20371: lignoceroyl-CoA + sphinganine => N-(tetracosanoyl)-sphinganine + coenzyme A + H+
- Rhea 33591: tetracosanoyl-CoA + sphinganine = N-tetracosanoylsphinganine + CoA + H(+)
- ModelSEED rxn09607 (alkaline ceramidase (ceramide-1), endoplasmic reticulum; CERASE124er; alkaline ceramidase (ceramide-1)): Sphinganine + Lignoceroyl-CoA = CoA + H+ + Ceramide-1 Sphinganine:n-C24:0)
